A biochemical reaction

[Equation]
Ubiquinol + 2 Ferricytochrome c <=> Ubiquinone + 2 Ferrocytochrome c + 2 H+

[Compounds]
H+ (C00080, H)
Ferricytochrome c (C00125, C42H44FeN8O8S2R4)
Ferrocytochrome c (C00126, C42H44FeN8O8S2R4)
Ubiquinol (C00390, C14H20O4(C5H8)n)
Ubiquinone (C00399, C14H18O4(C5H8)n)

[Substrate-product pairs]
Ubiquinol / Ubiquinone (RC00061)

[Pathways]
Metabolic pathways (map01100)

[Modules]
Cytochrome bc1 complex (M00152)

Name of this reaction: ubiquinol:ferricytochrome-c oxidoreductase
KEGG reaction R02161

[Enzymes]
quinol---cytochrome-c reductase (EC 7.1.1.8)

[Comment]
electron transport complex III

[Cross-references]
RHEA: 11487
